Caption: Putative signaling pathways involved in the anti-proliferative/prosurvival actions of Lot1 in cerebellar granule cell precursors. Lot1 expression in GCP increases the transcription of PAC1-R through a G4C4response element. The larger number of PAC1-R increases the efficacy of the PACAP-prosurvival effect and, by a positive feedback, the transcription of Lot1. Lot1 increases p57Kip2 expression, which may inhibit GCP proliferation.
Paper: Lot1 Is a Key Element of the Pituitary Adenylate  Cyclase-activating Polypeptide (PACAP)/Cyclic AMP Pathway That Negatively  Regulates Neuronal Precursor  Proliferation. Tatiana Fila, et al. J Biol Chem. 2009 May 29;284(22):15325-15338. PMC2685713, F9
Pathway figure: Putative signaling pathways involved in the  anti-proliferative/prosurvival actions of Lot1 in cerebellar granule  cell precursors
